Subunit: CHAD
Organism: Homo sapiens

Complexes listed under this subunit:
CHAD x4 [PDB; PDB:5lfn, PDB:5mx1]